EC 2.7.11.17: Ca2+/calmodulin-dependent protein kinase (BRENDA) (part 11 of 17)

Source tissue (continued):
- C2C12 cell; Mus musculus [Backs 2008]
- CAOV-3 cell; Homo sapiens [Gocher 2017]
- cardiac muscle; Mus musculus, Homo sapiens, Rattus norvegicus, Sus scrofa, Oryctolagus cuniculus [Zhang 2004]
- cardiac myocyte; Oryctolagus cuniculus [Bossuyt 2008]
- cardiac myocyte (from heart failure); Homo sapiens [Wang 2008b]
- cardiomyocyte; Rattus norvegicus, Homo sapiens [Mattiazzi 2007, Grueter 2008, Nafzger 2016]
- cardiomyocyte (neonatal and posterior ventricular cardiac myocytes); Mus musculus, Rattus norvegicus [Slonimsky 2006]
- cell culture (Jurkat cell); Homo sapiens [Kitani 1994]
- central amygdaloid nucleus; Rattus norvegicus [Nishimura 2003]
- central nervous system; Rattus norvegicus, Drosophila melanogaster [Yamagata 2004, BRENDA reference 666122, Mehren 2004]
- central nervous system (during embryogenesis, larval and pupal life, transcription of caki is restricted almost exclusively to the central nervous system); Drosophila melanogaster [Martin 1996]
- central nervous system (expressed in great quantities in the central nervous system in the late embryonic stage of development); Drosophila melanogaster [Ohsako 1993]
- cerebellar granule cell; Rattus norvegicus [Houston 2008]
- cerebellar Purkinje cell (isozyme alpha); Rattus norvegicus [Yamauchi 2005]
- cerebellum; Mus musculus, Rattus norvegicus [Mizutani 2008, Houston 2008]
- cerebellum (alpha and beta isozymes, cerebellar nuclei); Rattus norvegicus [Yamauchi 2005]
- cerebellum (cerebellar granule cells); Mus musculus [Kool 2016]
- cerebral cortex; Mus musculus, Rattus norvegicus [Skibinska-Kijek 2008, Zhang 2008, Matsumoto 2008b, Yavuz 2020]
- cerebral cortex (cerebral cortical neuronal nucleus); Cavia porcellus [Vibert 2008]
- cerebral cortex (isozymes CaMKIdelta and CaMKIalpha); Mus musculus, Rattus norvegicus [Kamata 2007b]
- cerebrum; Rattus norvegicus [Tobimatsu 1989]
- chloronema; Funaria hygrometrica [D'Souza 2003]
- chondrocyte; Gallus gallus, Homo sapiens [Taschner 2008, Rong 2019]
- chronic myeloid leukemia cell; Homo sapiens [Si 2008]
- colon; Homo sapiens [Ishikawa 2003]
- cuticle; Laodelphax striatellus, Sogatella furcifera, Nilaparvata lugens [Wang 2019]
- DAUDI cell; Homo sapiens [Si 2008]
- DHL-4 cell; Homo sapiens [Si 2008]
- diaphragm; Rattus norvegicus [Tobimatsu 1989]
- egg; Xenopus sp. [Sturgill 1988]
- electrocyte; Electrophorus electricus [Valverde 2005]
- embryo; Xenopus laevis [Gentzel 2015]
- embryo (Camk-2-specific transcripts are first seen in the head section of 12.5-day-old embryos); Mus musculus [Karls 1992]
- embryo (during embryogenesis, larval and pupal life, transcription of caki is restricted almost exclusively to the central nervous system); Drosophila melanogaster [Martin 1996]
- embryo (expressed in great quantities in the central nervous system in the late embryonic stage of development); Drosophila melanogaster [Ohsako 1993]
- embryo (weakly expressed in the embryo at 48 and 72 hours post-fertilization stages, and strongly expressed in the embryo at 96 hours post-fertilization stage); Danio rerio [Nimura 2010]
- exocrine pancreas; Rattus norvegicus [Schulman 1985]
- fat body; Laodelphax striatellus, Sogatella furcifera, Nilaparvata lugens [Wang 2019]
- fibroblast (1HIRc B cells (overexpressing the human insulin receptor), embryonic cell line 3Y1, both with elevated kinase activity after treatment with mitogens, e.g. insulin or epidermal growth factor); Rattus norvegicus [Boulton 1991, Hoshi 1989]
- fibroblast (CaM-KI); Mus musculus, Homo sapiens, Rattus norvegicus [Rodriguez-Mora 2005b]
- forebrain; Rattus norvegicus, Mus musculus [Robison 2005, Robison 2007, Kool 2016]
- forebrain (alpha and beta isozymes); Rattus norvegicus [Yamauchi 2005]
- fruit body; Coprinopsis cinerea [Yamashita 2018]
- ganglion (nerve ring); Aplysia californica [Schulman 1985]
- ganglion (trigeminal ganglia); Mus musculus [Bele 2016]
- gizzard; Gallus gallus [Ngai 1985]
- gizzard (smooth muscle); Gallus gallus [Scott-Woo 1988, Ngai 1984, Ikebe 1990, Krymsky 1999]
- head; Sogatella furcifera [Wang 2019]
- head (expressed at much higher levels in the fly head than in the body); Drosophila melanogaster [Cho 1991, Ohsako 1993]
- head (in the adult head, immunohistochemistry reveals Caki protein in the lamina, the neuropil of the medulla, lobula, lobula plate and in the central brain); Drosophila melanogaster [Martin 1996]
- head (predominant transcription occurs in the head); Laodelphax striatellus, Nilaparvata lugens [Wang 2019]
- heart; Rattus norvegicus, Mus musculus, Homo sapiens, Oryctolagus cuniculus [Schulman 1985, Tobimatsu 1989, Li 2006, Maier 2007, Mattiazzi 2007, Wagner 2006, Said 2008, Ishida 2008, Bossuyt 2008, Wang 2008b, Nafzger 2016]
- heart (CaMKII, no expression of CaMKIV); Mus musculus, Homo sapiens, Rattus norvegicus, Sus scrofa, Oryctolagus cuniculus [Zhang 2004]
- heart (Left ventricular myocardial tissue); Homo sapiens [Fischer 2013]
- heart (delta-CaMKII isoform expression pattern in human hearts and changes in this expression pattern in heart failure); Homo sapiens [Hoch 1999]
- HEK-293 cell; Homo sapiens [Tsui 2005, Suzuki 2008, Jameel 2017]
- HeLa cell; Homo sapiens [Rodriguez-Mora 2005b, Ishikawa 2003]
- hemolymph; Laodelphax striatellus, Sogatella furcifera, Nilaparvata lugens [Wang 2019]
- hepatoma cell; Homo sapiens [Rodriguez-Mora 2005b]
- hippocampal pyramidal layer; Rattus norvegicus [Nishimura 2003]
- hippocampus; Homo sapiens, Mus musculus, Rattus norvegicus [Takemoto-Kimura 2003, Yamagata 2004, Hudmon 2005, von Hertzen 2005, Wang 2008a, Grant 2008, Lo Iacono 2008, Zhang 2008, Kool 2016, Yavuz 2020]
- hippocampus (all isozymes, isozyme CaMKIalpha in pyramidal cell layer and thalamic nuclei); Mus musculus, Rattus norvegicus [Kamata 2007b]
- hippocampus (isozymes CaMKII alpha and CaMKIIbeta); Rattus norvegicus [Toscano 2005]
- hippocampus (neurons); Mus musculus, Rattus norvegicus [Schmitt 2005]
- hippocampus (primary cells); Rattus norvegicus [Uboha 2007]
- hippocampus (primary hippocampal neurons); Homo sapiens, Rattus norvegicus [Yamamoto 2005]
- HL-60 cell; Homo sapiens [Si 2008]
- Huh-7 cell; Homo sapiens [Jameel 2017]
- hypothalamus; Rattus norvegicus [Nishimura 2003]
- JURKAT cell; Homo sapiens [Rodriguez-Mora 2005b, Si 2008]
- K-562 cell; Homo sapiens [Si 2008]
- Kasumi-1 cell; Homo sapiens [Si 2008]
- KCL-22 cell; Homo sapiens [Si 2008]
- KG-1 cell; Homo sapiens [Si 2008]
- kidney; Rattus norvegicus [Schuh 2003]
- leaf; Brassica napus [Wang 2018]
- leg; Laodelphax striatellus, Sogatella furcifera, Nilaparvata lugens [Wang 2019]
- liver; Homo sapiens [Ishikawa 2003]
- liver (CaM-KIV); Mus musculus, Homo sapiens, Rattus norvegicus [Rodriguez-Mora 2005b]
- liver (high activity); Rattus norvegicus [Schuh 2003]
- liver (moderate expression); Homo sapiens [Rochlitz 2000]
- lung; Rattus norvegicus [Schulman 1985, Tobimatsu 1989]
- lung (low activity); Rattus norvegicus [Schuh 2003]
- lymphocyte; Homo sapiens [Ishiguro 2006]
- lymphocyte (very low level); Homo sapiens [Rochlitz 2000]
- mammary tumor cell; Homo sapiens [Tombes 1997]
- MCF-10A cell (breast cancer cell line); Homo sapiens [Rodriguez-Mora 2005a]
- MCF-7 cell; Homo sapiens [Monteiro 2008]
- MCF-7 cell (breast cancer cell line); Homo sapiens [Rodriguez-Mora 2005a]
- midgut; Laodelphax striatellus, Sogatella furcifera, Nilaparvata lugens [Wang 2019]
- motoneuron; Gallus gallus [Perez-Garcia 2008]
- muscle; Rattus norvegicus [Mattiazzi 2007]
- muscle (aorta smooth muscle); Rattus norvegicus [Zhou 1994]
- muscle (skeletal muscle); Mus musculus, Rattus norvegicus [Bayer 1996, Tobimatsu 1989]
- mycelium; Neurospora crassa, Coprinopsis cinerea [Kumar 2014, Yamashita 2018]
- myeloid cell line; Mus musculus [Gaines 2008]
- myeloid leukemia cell; Homo sapiens [Si 2008]
- myocardium; Homo sapiens [Hoch 1999, Fischer 2013]
- myocardium (isozyme CaMKIIdelta splicing variants deltaB and deltaC); Mus musculus, Homo sapiens, Rattus norvegicus, Sus scrofa, Oryctolagus cuniculus [Zhang 2004]
- myocyte; Mus musculus, Homo sapiens, Oryctolagus cuniculus, Rattus norvegicus [Maier 2007, Wagner 2006, Slonimsky 2006, Fischer 2013]
- myocyte (ventricular myocyte); Cavia porcellus [Aiba 2010]
- NB-4 cell; Homo sapiens [Si 2008]
- neuroblastoma cell; Homo sapiens [Tombes 1997]
- neuroblastoma cell (CaMKII is induced by neural differentiation of the embryonic carcinoma cells); Rattus norvegicus [Yamauchi 2005]
- neuron; Mus musculus, Homo sapiens, Rattus norvegicus, Danio rerio [Rodriguez-Mora 2005b, Tsui 2005, Nishimura 2003, Yamagata 2004, Schmitt 2005, Hudmon 2005, Fang 2005, Takeda 2007, Tsui 2006, Ishiguro 2006, Kamata 2007a, Kamata 2007b, Wang 2008c, Nimura 2010, Nafzger 2016]
- neuron (CA1 and CA3 hippocampal neurons); Homo sapiens, Mus musculus [Takemoto-Kimura 2003]
- neuron (CaMKIV); Mus musculus, Homo sapiens, Rattus norvegicus, Sus scrofa, Oryctolagus cuniculus [Zhang 2004]
- neuron (cortical); Rattus norvegicus [Oh 2004]
- neuron (cortical, expression in developing cortex, dendritic localization); Mus musculus [Takemoto-Kimura 2007]
- neuron (glutamatergic pyramidal neurons in hippocampus and cortex); Mus musculus [Kool 2016]
- neuron (hippocampal); Rattus norvegicus [Uboha 2007]
- neuron (neonatal mouse superior cervical ganglion neurons, cultured sympathetic neurons express alpha-, delta-, and gamma-, but not beta-CaMKII mRNA); Mus musculus, Rattus norvegicus [Slonimsky 2006]
- neuron (neuronal Ca2+/calmodulin-dependent protein kinase II is a major component in neurons); Drosophila melanogaster, Rattus norvegicus [Yamauchi 2005]
- neuron (predominant expression of CaMKII isozymes gammaA, gammaC, delta1, and delta3 in dopaminergic neurons of substantia nigra); Rattus norvegicus [BRENDA reference 666122]
- neuron (primary hippocampal neurons and immortalized GnRH neurons, i.e. GT1-7 cells); Homo sapiens, Rattus norvegicus [Yamamoto 2005]
- neuron (sensory); Mus musculus [Bele 2016]
- neuron (sympathetic); Mus musculus, Rattus norvegicus [Slonimsky 2006]
- neutrophil; Mus musculus [Gaines 2008]
- OKM-2T cell; Homo sapiens [Matsumoto 2008a]
- olfactory bulb; Rattus norvegicus [Nishimura 2003]
- olfactory bulb (isozymes CaMKIdelta and CaMKIalpha); Mus musculus, Rattus norvegicus [Kamata 2007b]
- oocyte; Xenopus laevis [Perry 2007]
- oocyte (CaMKIIgamma is the predominant CaMKII isoform in mouse eggs); Mus musculus [Medvedev 2014]
- oocyte (high expression level of isozyme CaM-KI LiKbeta in the neurula stage); Xenopus laevis [Saneyoshi 2003]
- oocyte (the isozymes CaM-KIalpha is constitutively expressed through embryogenesis leading); Xenopus laevis [Saneyoshi 2003]
- osteoclast; Mus musculus [Ang 2007]
- ovary; Homo sapiens, Laodelphax striatellus, Sogatella furcifera, Nilaparvata lugens [Ishikawa 2003, Wang 2019]
- OVCAR-3 cell; Homo sapiens [Gocher 2017]
- pancreas; Homo sapiens [Ishikawa 2003]
- PC-12 cell (a pheochromocytoma cell line, NGF-induced); Rattus norvegicus [Calderilla-Barbosa 2006]
- pineal gland; Rattus norvegicus [Nishimura 2003]
- pituitary gland; Homo sapiens [Rochlitz 2000]
- plasmodium; Physarum polycephalum [Nakamura 2005]
- primordium; Coprinopsis cinerea [Yamashita 2018]
- prostate cancer cell; Homo sapiens [Rodriguez-Mora 2005b]
- prostate gland (low expression level of CaM-K1delta); Homo sapiens [Ishikawa 2003]
- protonema (chloronemal cells); Funaria hygrometrica [D'Souza 2003]
- Purkinje cell; Mus musculus, Rattus norvegicus [Kamata 2007b, Mizutani 2008, Kool 2016]
- RAJI cell; Homo sapiens [Si 2008]
- Ramos cell; Homo sapiens [Si 2008]
- RAW264.7 cell receptor activator of nuclear factor kappa B ligand-differentiated, expression of CaMKI, CaMKIIgamma and also of CaMKIV at minimum level; Mus musculus [Ang 2007]
- retina; Rattus norvegicus [Takeda 2007]
- retina (alpha and beta isozymes); Rattus norvegicus [Yamauchi 2005]
- retinal ganglion cell; Rattus norvegicus [Takeda 2007]
- salivary gland; Laodelphax striatellus, Nilaparvata lugens [Wang 2019]
- salivary gland (highest transcription occurs in salivary glands); Sogatella furcifera [Wang 2019]
- skeletal muscle; Rattus norvegicus [Schulman 1985]
- skeletal muscle (expression of CaMKI isozymes alpha, beta, and delta, not of CaMKIV); Mus musculus [Witczak 2007]
- skeletal muscle (low expression level of CaM-K1delta); Homo sapiens [Ishikawa 2003]
- SKOV-3 cell; Homo sapiens [Gocher 2017]
- small intestine; Rattus norvegicus [Tobimatsu 1989]
- spinal cord; Rattus norvegicus, Gallus gallus [Fang 2005, Perez-Garcia 2008]
- spinal cord (isozyme CaMKIgamma); Mus musculus, Rattus norvegicus [Kamata 2007b]
- spinal ganglion; Rattus norvegicus [Xu 2004]

References:
[Schulman 1985] Schulman, H.; Kuret, J.; Bennett Jefferson, A.; Nose, P.S.; Spitzer, K.H. Ca2+/calmodulin-dependent microtubule-associated protein 2 kinase: broad substrate specificity and multifunctional potential in diverse tissues (1985), Biochemistry, 24, 5320-5327.
[Boulton 1991] Boulton, T.G.; Gregory, J.S.; Cobb, M.H. Purification and properties of extracellular signal-regulated kinase 1, an insulin-stimulated microtubule-associated protein 2 kinase (1991), Biochemistry, 30, 278-286.
[Hoshi 1989] Hoshi, M.; Nishida, E.; Sakai, H. Characterization of a mitogen-activated, Ca2+-sensitive microtubule-associated protein-2 kinase (1989), Eur. J. Biochem., 184, 477-486.
[Sturgill 1988] Sturgill, T.W.; Ray, L.B.; Erikson, E.; Maller, J.L. Insulin-stimulated MAP-2 kinase phosphorylates and activates ribosomal protein S6 kinase II (1988), Nature, 334, 715-718.
[Zhou 1994] Zhou, Z.L.; Ikebe, M. New isoforms of Ca2+/calmodulin-dependent protein kinase II in smooth muscle (1994), Biochem. J., 299, 489-495.
[Bayer 1996] Bayer, K.U.; Lohler, J.; Harbers, K. An alternative, nonkinase product of the brain-specifically expressed Ca2+/calmodulin-dependent kinase II alpha isoform gene in skeletal muscle (1996), Mol. Cell. Biol., 16, 29-36.
[Tobimatsu 1989] Tobimatsu, T.; Fujisawa, H. Tissue-specific expression of four types of rat calmodulin-dependent protein kinase II mRNAs (1989), J. Biol. Chem., 264, 17907-17912.
[Karls 1992] Karls, U.; Muller, U.; Gilbert, D.J.; Copeland, N.G.; Jenkins, N.A.; Harbers, K. Structure, expression, and chromosome location of the gene for the beta subunit of brain-specific Ca2+/calmodulin-dependent protein kinase II identified by transgene integration in an embryonic lethal mouse mutant (1992), Mol. Cell. Biol., 12, 3644-3652.
[Cho 1991] Cho, K.O.; Wall, J.B.; Pugh, P.C.; Ito, M.; Mueller, S.A.; Kennedy, M.B. The alpha subunit of type II Ca2+/calmodulin-dependent protein kinase is highly conserved in Drosophila (1991), Neuron, 7, 439-450.
[Ohsako 1993] Ohsako, S.; Nishida, Y.; Ryo, H.; Yamauchi, T. Molecular characterization and expression of the Drosophila Ca2+/calmodulin-dependent protein kinase II gene. Identification of four forms of the enzyme generated from a single gene by alternative splicing (1993), J. Biol. Chem., 268, 2052-2062.
[Rochlitz 2000] Rochlitz, H.; Voigt, A.; Lankat-Buttgereit, B.; Goke, B.; Heimberg, H.; Nauck, M.A.; Schiemann, U.; Schatz, H.; Pfeiffer, A.F. Cloning and quantitative determination of the human Ca2+/calmodulin-dependent protein kinase II (CaMK II) isoforms in human beta cells (2000), Diabetologia, 43, 465-473.
[Tombes 1997] Tombes, R.M.; Krystal, G.W. Identification of novel human tumor cell-specific CaMK-II variants (1997), Biochim. Biophys. Acta, 1355, 281-292.
[Hoch 1999] Hoch, B.; Meyer, R.; Hetzer, R.; Krause, E.G.; Karczewski, P. Identification and expression of delta-isoforms of the multifunctional Ca2+/calmodulin-dependent protein kinase in failing and nonfailing human myocardium (1999), Circ. Res., 84, 713-721.
[Kitani 1994] Kitani, T.; Okuno, S.; Fujisawa, H. cDNA cloning and expression of human calmodulin-dependent protein kinase IV (1994), J. Biochem., 115, 637-640.
[Martin 1996] Martin, J.R.; Ollo, R. A new Drosophila Ca2+/calmodulin-dependent protein kinase (Caki) is localized in the central nervous system and implicated in walking speed (1996), EMBO J., 15, 1865-1876.
[Scott-Woo 1988] Scott-Woo, G.C.; Walsh, M.P. Autophosphorylation of smooth-muscle caldesmon (1988), Biochem. J., 252, 463-472.
[Ngai 1984] Ngai, P.K.; Walsh, M.P. Inhibition of smooth muscle actin-activated myosin Mg2+-ATPase activity by caldesmon (1984), J. Biol. Chem., 259, 13656-13659.
[Ngai 1985] Ngai, P.K.; Walsh, M.P. Properties of caldesmon isolated from chicken gizzard (1985), Biochem. J., 230, 695-707.
[Ikebe 1990] Ikebe, M.; Reardon, S.; Scott-Woo, G.C.; Zhou, Z.; Koda, Y. Purification and characterization of calmodulin-dependent multifunctional protein kinase from smooth muscle: isolation of caldesmon kinase (1990), Biochemistry, 29, 11242-11248.
[Krymsky 1999] Krymsky, M.A.; Chibalina, M.V.; Shirinsky, V.P.; Marston, S.B.; Vorotnikov, A.V. Evidence against the regulation of caldesmon inhibitory activity by p42/p44erk mitogen-activated protein kinase in vitro and demonstration of another caldesmon kinase in intact gizzard smooth muscle (1999), FEBS Lett., 452, 254-258.
[Nakamura 2005] Nakamura, A.; Hanyuda, Y.; Okagaki, T.; Takagi, T.; Kohama, K. A calmodulin-dependent protein kinase from lower eukaryote Physarum polycephalum (2005), Biochem. Biophys. Res. Commun., 328, 838-844.
[Yamauchi 2005] Yamauchi, T. Neuronal Ca2+/calmodulin-dependent protein kinase II - discovery, progress in a quarter of a century, and perspective: implication for learning and memory (2005), Biol. Pharm. Bull., 28, 1342-1354.
[Toscano 2005] Toscano, C.D.; O'Callaghan, J.P.; Guilarte, T.R. Calcium/calmodulin-dependent protein kinase II activity and expression are altered in the hippocampus of Pb2+-exposed rats (2005), Brain Res., 1044, 51-58.
[Rodriguez-Mora 2005a] Rodriguez-Mora, O.G.; LaHair, M.M.; McCubrey, J.A.; Franklin, R.A. Calcium/calmodulin-dependent kinase I and calcium/calmodulin-dependent kinase kinase participate in the control of cell cycle progression in MCF-7 human breast cancer cells (2005), Cancer Res., 65, 5408-5416.
[Zhang 2004] Zhang, T.; Brown, J.H. Role of Ca2+/calmodulin-dependent protein kinase II in cardiac hypertrophy and heart failure (2004), Cardiovasc. Res., 63, 476-486.
[Saneyoshi 2003] Saneyoshi, T.; Kume, S.; Mikoshiba, K. Calcium/calmodulin-dependent protein kinase I in Xenopus laevis (2003), Comp. Biochem. Physiol. B, 134B, 499-507.
[Rodriguez-Mora 2005b] Rodriguez-Mora, O.; LaHair, M.M.; Howe, C.J.; McCubrey, J.A.; Franklin, R.A. Calcium/calmodulin-dependent protein kinases as potential targets in cancer therapy (2005), Expert Opin. Ther. Targets, 9, 791-808.
[Ishikawa 2003] Ishikawa, Y.; Tokumitsu, H.; Inuzuka, H.; Murata-Hori, M.; Hosoya, H.; Kobayashi, R. Identification and characterization of novel components of a Ca2+/calmodulin-dependent protein kinase cascade in HeLa cells (2003), FEBS Lett., 550, 57-63.
[Takemoto-Kimura 2003] Takemoto-Kimura, S.; Terai, H.; Takamoto, M.; Ohmae, S.; Kikumura, S.; Segi, E.; Arakawa, Y.; Furuyashiki, T.; Narumiya, S.; Bito, H. Molecular cloning and characterization of CLICK-III/CaMKIg, a novel membrane-anchored neuronal Ca2+/calmodulin-dependent protein kinase (CaMK) (2003), J. Biol. Chem., 278, 18597-18605.
[Schuh 2003] Schuh, K.; Uldrijan, S.; Gambaryan, S.; Roethlein, N.; Neyses, L. Interaction of the plasma membrane Ca2+ pump 4b/CI with the Ca2+/calmodulin-dependent membrane-associated kinase CASK (2003), J. Biol. Chem., 278, 9778-9783.
[Oh 2004] Oh, J.S.; Manzerra, P.; Kennedy, M.B. Regulation of the neuron-specific Ras GTPase-activating protein, synGAP, by Ca2+/calmodulin-dependent protein kinase II (2004), J. Biol. Chem., 279, 17980-17988.
[Valverde 2005] Valverde, R.H.; Tortelote, G.G.; Lemos, T.; Mintz, E.; Vieyra, A. Ca2+/calmodulin-dependent protein kinase II is an essential mediator in the coordinated regulation of electrocyte Ca2+-ATPase by calmodulin and protein kinase A (2005), J. Biol. Chem., 280, 30611-30618.
[Robison 2005] Robison, A.J.; Bass, M.A.; Jiao, Y.; MacMillan, L.B.; Carmody, L.C.; Bartlett, R.K.; Colbran, R.J. Multivalent interactions of calcium/calmodulin-dependent protein kinase II with the postsynaptic density proteins NR2B, densin-180, and alpha-actinin-2 (2005), J. Biol. Chem., 280, 35329-35336.
[Tsui 2005] Tsui, J.; Inagaki, M.; Schulman, H. Calcium/calmodulin-dependent protein kinase II (CaMKII) localization acts in concert with substrate targeting to create spatial restriction for phosphorylation (2005), J. Biol. Chem., 280, 9210-9216.
[D'Souza 2003] D'Souza, J.S.; Johri, M.M. Purification and characterization of a Ca2+-dependent/calmodulin-stimulated protein kinase from moss chloronema cells (2003), J. Biosci., 28, 223-233.
[Nishimura 2003] Nishimura, H.; Sakagami, H.; Uezu, A.; Fukunaga, K.; Watanabe, M.; Kondo, H. Cloning, characterization and expression of two alternatively splicing isoforms of Ca2+/calmodulin-dependent protein kinase Ig in the rat brain (2003), J. Neurochem., 85, 1216-1227.
[Yamagata 2004] Yamagata, Y.; Obata, K. Ca2+/calmodulin-dependent protein kinase II is reversibly autophosphorylated, inactivated and made sedimentable by acute neuronal excitation in rats in vivo (2004), J. Neurochem., 91, 745-754.
[Yamamoto 2005] Yamamoto, H.; Hiragami, Y.; Murayama, M.; Ishizuka, K.; Kawahara, M.; Takashima, A. Phosphorylation of tau at serine 416 by Ca2+/calmodulin-dependent protein kinase II in neuronal soma in brain (2005), J. Neurochem., 94, 1438-1447.
[BRENDA reference 666122] BRENDA reference 666122 
[Mehren 2004] Mehren, J.E.; Griffith, L.C. Calcium-independent calcium/calmodulin-dependent protein kinase II in the adult Drosophila CNS enhances the training of pheromonal cues (2004), J. Neurosci., 24, 10584-10593.
[Schmitt 2005] Schmitt, J.M.; Guire, E.S.; Saneyoshi, T.; Soderling, T.R. Calmodulin-dependent kinase kinase/calmodulin kinase I activity gates extracellular-regulated kinase-dependent long-term potentiation (2005), J. Neurosci., 25, 1281-1290.
[Hudmon 2005] Hudmon, A.; Lebel, E.; Roy, H.; Sik, A.; Schulman, H.; Waxham, M.N.; De Koninck, P. A mechanism for Ca2+/calmodulin-dependent protein kinase II clustering at synaptic and nonsynaptic sites based on self-association (2005), J. Neurosci., 25, 6971-6983.
[von Hertzen 2005] von Hertzen, L.S.; Giese, K.P. alpha-Isoform of Ca2+/calmodulin-dependent kinase II autophosphorylation is required for memory consolidation-specific transcription (2005), NeuroReport, 16, 1411-1414.
[Fang 2005] Fang, L.; Wu, J.; Zhang, X.; Lin, Q.; Willis, W.D. Calcium/calmodulin dependent protein kinase II regulates the phosphorylation of cyclic AMP-responsive element-binding protein of spinal cord in rats following noxious stimulation (2005), Neurosci. Lett., 374, 1-4.
[Xu 2004] Xu, G.Y.; Huang, L.Y. Ca2+/calmodulin-dependent protein kinase II potentiates ATP responses by promoting trafficking of P2X receptors (2004), Proc. Natl. Acad. Sci. USA, 101, 11868-11873.
[Perry 2007] Perry, C.; Le, H.; Grichtchenko, I.I. ANG II and calmodulin/CaMKII regulate surface expression and functional activity of NBCe1 via separate means (2007), Am. J. Physiol. Renal Physiol., 293, F68-F77.
[Robison 2007] Robison, A.J.; Winder, D.G.; Colbran, R.J.; Bartlett, R.K. Oxidation of calmodulin alters activation and regulation of CaMKII (2007), Biochem. Biophys. Res. Commun., 356, 97-101.
[Li 2006] Li, B.; Dedman, J.R.; Kaetzel, M.A. Nuclear Ca2+/calmodulin-dependent protein kinase II in the murine heart (2006), Biochim. Biophys. Acta, 1763, 1275-1281.
[Takeda 2007] Takeda, H.; Kitaoka, Y.; Hayashi, Y.; Kumai, T.; Munemasa, Y.; Fujino, H.; Kobayashi, S.; Ueno, S. Calcium/calmodulin-dependent protein kinase II regulates the phosphorylation of CREB in NMDA-induced retinal neurotoxicity (2007), Brain Res., 1184, 306-3015.
[Maier 2007] Maier, L.S.; Bers, D.M. Role of Ca2+/calmodulin-dependent protein kinase (CaMK) in excitation-contraction coupling in the heart (2007), Cardiovasc. Res., 73, 631-640.
[Mattiazzi 2007] Mattiazzi, A.; Vittone, L.; Mundina-Weilenmann, C. Ca2+/calmodulin-dependent protein kinase: a key component in the contractile recovery from acidosis (2007), Cardiovasc. Res., 73, 648-656.
[Witczak 2007] Witczak, C.A.; Fujii, N.; Hirshman, M.F.; Goodyear, L.J. Ca2+/calmodulin-dependent protein kinase kinase-alpha regulates skeletal muscle glucose uptake independent of AMP-activated protein kinase and Akt activation (2007), Diabetes, 56, 1403-1409.
[Tsui 2006] Tsui, J.; Malenka, R.C. Substrate localization creates specificity in calcium/calmodulin-dependent protein kinase II signaling at synapses (2006), J. Biol. Chem., 281, 13794-13804.
[Ang 2007] Ang, E.S.; Zhang, P.; Steer, J.H.; Tan, J.W.; Yip, K.; Zheng, M.H.; Joyce, D.A.; Xu, J. Calcium/calmodulin-dependent kinase activity is required for efficient induction of osteoclast differentiation and bone resorption by receptor activator of nuclear factor kappa B ligand (RANKL) (2007), J. Cell. Physiol., 212, 787-795.
[Wagner 2006] Wagner, S.; Dybkova, N.; Rasenack, E.C.; Jacobshagen, C.; Fabritz, L.; Kirchhof, P.; Maier, S.K.; Zhang, T.; Hasenfuss, G.; Brown, J.H.; Bers, D.M.; Maier, L.S. Ca2+/calmodulin-dependent protein kinase II regulates cardiac Na+ channels (2006), J. Clin. Invest., 116, 3127-3138.
[Calderilla-Barbosa 2006] Calderilla-Barbosa, L.; Ortega, A.; Cisneros, B. Phosphorylation of dystrophin Dp71d by Ca2+/calmodulin-dependent protein kinase II modulates the Dp71d nuclear localization in PC12 cells (2006), J. Neurochem., 98, 713-722.
[Uboha 2007] Uboha, N.V.; Flajolet, M.; Nairn, A.C.; Picciotto, M.R. A calcium- and calmodulin-dependent kinase Ialpha/microtubule affinity regulating kinase 2 signaling cascade mediates calcium-dependent neurite outgrowth (2007), J. Neurosci., 27, 4413-4423.
[Ishiguro 2006] Ishiguro, K.; Green, T.; Rapley, J.; Wachtel, H.; Giallourakis, C.; Landry, A.; Cao, Z.; Lu, N.; Takafumi, A.; Goto, H.; Daly, M.J.; Xavier, R.J. Ca2+/calmodulin-dependent protein kinase II is a modulator of CARMA1-mediated NF-kappaB activation (2006), Mol. Cell. Biol., 26, 5497-5508.
[Takemoto-Kimura 2007] Takemoto-Kimura, S.; Ageta-Ishihara, N.; Nonaka, M.; Adachi-Morishima, A.; Mano, T.; Okamura, M.; Fujii, H.; Fuse, T.; Hoshino, M.; Suzuki, S.; Kojima, M.; Mishina, M.; Okuno, H.; Bito, H. Regulation of dendritogenesis via a lipid-raft-associated Ca2+/calmodulin-dependent protein kinase CLICK-III/CaMKIgamma (2007), Neuron, 54, 755-770.
[Kamata 2007a] Kamata, A.; Sakagami, H.; Tokumitsu, H.; Sanda, M.; Owada, Y.; Fukunaga, K.; Kondo, H. Distinct developmental expression of two isoforms of Ca2+/calmodulin-dependent protein kinase kinases and their involvement in hippocampal dendritic formation (2007), Neurosci. Lett., 423, 143-148.
[Kamata 2007b] Kamata, A.; Sakagami, H.; Tokumitsu, H.; Owada, Y.; Fukunaga, K.; Kondo, H. Spatiotemporal expression of four isoforms of Ca2+/calmodulin-dependent protein kinase I in brain and its possible roles in hippocampal dendritic growth (2007), Neurosci. Res., 57, 86-97.
[Slonimsky 2006] Slonimsky, J.D.; Mattaliano, M.D.; Moon, J.I.; Griffith, L.C.; Birren, S.J. Role for calcium/calmodulin-dependent protein kinase II in the p75-mediated regulation of sympathetic cholinergic transmission (2006), Proc. Natl. Acad. Sci. USA, 103, 2915-2919.
[Said 2008] Said, M.; Becerra, R.; Palomeque, J.; Rinaldi, G.; Kaetzel, M.A.; Diaz-Sylvester, P.L.; Copello, J.A.; Dedman, J.R.; Mundina-Weilenmann, C.; Vittone, L.; Mattiazzi, A. Increased intracellular Ca2+ and SR Ca2+ load contribute to arrhythmias after acidosis in rat heart. Role of Ca2+/calmodulin-dependent protein kinase II (2008), Am. J. Physiol. Heart Circ. Physiol., 295, H1669-H1683.
[Grueter 2008] Grueter, C.E.; Abiria, S.A.; Wu, Y.; Anderson, M.E.; Colbran, R.J. Differential regulated interactions of calcium/calmodulin-dependent protein kinase II with isoforms of voltage-gated calcium channel beta subunits (2008), Biochemistry, 47, 1760-1767.
[Ishida 2008] Ishida, A.; Sueyoshi, N.; Shigeri, Y.; Kameshita, I. Negative regulation of multifunctional Ca2+/calmodulin-dependent protein kinases: physiological and pharmacological significance of protein phosphatases (2008), Br. J. Pharmacol., 154, 729-740.
[Wang 2008a] Wang, P.; Wang, W.P.; Sun-Zhang, W.P.; Wang, H.X.; Yan-Lou, H.X.; Fan, Y.H. Impaired spatial learning related with decreased expression of calcium/calmodulin-dependent protein kinase IIalpha and cAMP-response element binding protein in the pentylenetetrazol-kindled rats (2008), Brain Res., 1238, 108-117.
[Si 2008] Si, J.; Collins, S.J. Activated Ca2+/calmodulin-dependent protein kinase IIgamma is a critical regulator of myeloid leukemia cell proliferation (2008), Cancer Res., 68, 3733-3742.
[Grant 2008] Grant, P.A.; Best, S.L.; Sanmugalingam, N.; Alessio, R.; Jama, A.M.; Toeroek, K. A two-state model for Ca2+/CaM-dependent protein kinase II (alphaCaMKII) in response to persistent Ca2+ stimulation in hippocampal neurons (2008), Cell Calcium, 44, 465-478.
[Bossuyt 2008] Bossuyt, J.; Helmstadter, K.; Wu, X.; Clements-Jewery, H.; Haworth, R.S.; Avkiran, M.; Martin, J.L.; Pogwizd, S.M.; Bers, D.M. Ca2+/calmodulin-dependent protein kinase IIdelta and protein kinase D overexpression reinforce the histone deacetylase 5 redistribution in heart failure (2008), Circ. Res., 102, 695-702.
[Taschner 2008] Taschner, M.J.; Rafigh, M.; Lampert, F.; Schnaiter, S.; Hartmann, C. Ca2+/calmodulin-dependent kinase II signaling causes skeletal overgrowth and premature chondrocyte maturation (2008), Dev. Biol., 317, 132-146.
[Matsumoto 2008a] Matsumoto, K.; Murao, K.; Imachi, H.; Nishiuchi, T.; Cao, W.; Yu, X.; Li, J.; Ahmed, R.A.; Iwama, H.; Kobayashi, R.; Tokumitsu, H.; Ishida, T. The role of calcium/calmodulin-dependent protein kinase cascade on MIP-1alpha gene expression of ATL cells (2008), Exp. Hematol., 36, 390-400.
[Gaines 2008] Gaines, P.; Lamoureux, J.; Marisetty, A.; Chi, J.; Berliner, N. A cascade of Ca(2+)/calmodulin-dependent protein kinases regulates the differentiation and functional activation of murine neutrophils (2008), Exp. Hematol., 36, 832-844.
[Wang 2008b] Wang, Y.; Tandan, S.; Cheng, J.; Yang, C.; Nguyen, L.; Sugianto, J.; Johnstone, J.L.; Sun, Y.; Hill, J.A. Ca2+/calmodulin-dependent protein kinase II-dependent remodeling of Ca2+ current in pressure overload heart failure (2008), J. Biol. Chem., 283, 25524-25532.
[Perez-Garcia 2008] Perez-Garcia, M.J.; Gou-Fabregas, M.; de Pablo, Y.; Llovera, M.; Comella, J.X.; Soler, R.M. Neuroprotection by neurotrophic factors and membrane depolarization is regulated by calmodulin kinase IV (2008), J. Biol. Chem., 283, 4133-4144.
[Suzuki 2008] Suzuki, T.; Du, F.; Tian, Q.B.; Zhang, J.; Endo, S. Ca2+/calmodulin-dependent protein kinase IIalpha clusters are associated with stable lipid rafts and their formation traps PSD-95 (2008), J. Neurochem., 104, 596-610.
[Wang 2008c] Wang, H.; Wu, L.J.; Zhang, F.; Zhuo, M. Roles of calcium-stimulated adenylyl cyclase and calmodulin-dependent protein kinase IV in the regulation of FMRP by group I metabotropic glutamate receptors (2008), J. Neurosci., 28, 4385-4397.
[Mizutani 2008] Mizutani, A.; Kuroda, Y.; Futatsugi, A.; Furuichi, T.; Mikoshiba, K. Phosphorylation of Homer3 by calcium/calmodulin-dependent kinase II regulates a coupling state of its target molecules in Purkinje cells (2008), J. Neurosci., 28, 5369-5382.
[Lo Iacono 2008] Lo Iacono, L.; Gross, C. Alpha-Ca2+/calmodulin-dependent protein kinase II contributes to the developmental programming of anxiety in serotonin receptor 1A knock-out mice (2008), J. Neurosci., 28, 6250-6257.
[Houston 2008] Houston, C.M.; Hosie, A.M.; Smart, T.G. Distinct regulation of beta2 and beta3 subunit-containing cerebellar synaptic GABAA receptors by calcium/calmodulin-dependent protein kinase II (2008), J. Neurosci., 28, 7574-7584.
[Backs 2008] Backs, J.; Backs, T.; Bezprozvannaya, S.; McKinsey, T.A.; Olson, E.N. Histone deacetylase 5 acquires calcium/calmodulin-dependent kinase II responsiveness by oligomerization with histone deacetylase 4 (2008), Mol. Cell. Biol., 28, 3437-3445.
[Vibert 2008] Vibert, Y.M.; Ashraf, Q.M.; Mishra, O.P.; Delivoria-Papadopoulos, M. Mechanism of Ca2+-influx and Ca2+/calmodulin-dependent protein kinase IV activity during in utero hypoxia in cerebral cortical neuronal nuclei of the guinea pig fetus at term (2008), Neurosci. Lett., 440, 227-231.
[Skibinska-Kijek 2008] Skibinska-Kijek, A.; Radwanska, A.; Kossut, M. Alpha calcium/calmodulin dependent protein kinase II in learning-dependent plasticity of mouse somatosensory cortex (2008), Neuroscience, 151, 750-757.
[Zhang 2008] Zhang, G.R.; Cheng, X.R.; Zhou, W.X.; Zhang, Y.X. Age-related expression of calcium/calmodulin-dependent protein kinase II A in the hippocampus and cerebral cortex of SAMP8 mice is modulated by anti-Alzheimers disease drugs (2008), Neuroscience, 159, 308-315.
[Aiba 2010] Aiba, T.; Hesketh, G.G.; Liu, T.; Carlisle, R.; Villa-Abrille, M.C.; ORourke, B.; Akar, F.G.; Tomaselli, G.F. Na+ channel regulation by Ca2+/calmodulin and Ca2+/calmodulin-dependent protein kinase II in guinea-pig ventricular myocytes (2010), Cardiovasc. Res., 85, 454-463.
[Monteiro 2008] Monteiro, P.; Gilot, D.; Langouet, S.; Fardel, O. Activation of the aryl hydrocarbon receptor by the calcium/calmodulin-dependent protein kinase kinase inhibitor 7-oxo-7H-benzimidazo[2,1-a]benz[de]isoquinoline-3-carboxylic acid (STO-609) (2008), Drug Metab. Dispos., 36, 2556-2563.
[Matsumoto 2008b] Matsumoto, S.; Murozono, M.; Nagaoka, D.; Matsuoka, S.; Takeda, A.; Narita, H.; Watanabe, S.; Isshiki, A.; Watanabe, Y. Isoflurane inhibits protein kinase Cgamma and calcium/calmodulin dependent protein kinase ii-alpha translocation to synaptic membranes in ischemic mice brains (2008), Neurochem. Res., 33, 2302-2309.
[Nimura 2010] Nimura, T.; Sugiyama, Y.; Sueyoshi, N.; Shigeri, Y.; Ishida, A.; Kameshita, I. A minimum size homologue of Ca2+/calmodulin-dependent protein kinase IV naturally occurring in zebrafish (2010), J. Biochem., 147, 857-865.
[Kumar 2014] Kumar, R.; Tamuli, R. Calcium/calmodulin-dependent kinases are involved in growth, thermotolerance, oxidative stress survival, and fertility in Neurospora crassa (2014), Arch. Microbiol., 196, 295-305.
[Nafzger 2016] Nafzger, S.; Rougier, J.S. Calcium/calmodulin-dependent serine protein kinase CASK modulates the L-type calcium current (2016), Cell Calcium, 61, 10-21.
[Medvedev 2014] Medvedev, S.; Stein, P.; Schultz, R.M. Specificity of calcium/calmodulin-dependent protein kinases in mouse egg activation (2014), Cell Cycle, 13, 1482-1488.
[Fischer 2013] Fischer, T.H.; Herting, J.; Tirilomis, T.; Renner, A.; Neef, S.; Toischer, K.; Ellenberger, D.; Foerster, A.; Schmitto, J.D.; Gummert, J.; Schoendube, F.A.; Hasenfuss, G.; Maier, L.S.; Sossalla, S. Ca2+/calmodulin-dependent protein kinase II and protein kinase A differentially regulate sarcoplasmic reticulum Ca2+ leak in human cardiac pathology (2013), Circulation, 128, 970-981.
[Bele 2016] Bele, T.; Fabbretti, E. The scaffold protein calcium/calmodulin-dependent serine protein kinase controls ATP release in sensory ganglia upon P2X3 receptor activation and is part of an ATP keeper complex (2016), J. Neurochem., 138, 587-597.
[Gentzel 2015] Gentzel, M.; Schille, C.; Rauschenberger, V.; Schambony, A. Distinct functionality of dishevelled isoforms on Ca2+/calmodulin-dependent protein kinase 2 (CamKII) in Xenopus gastrulation (2015), Mol. Biol. Cell, 26, 966-977.
[Kool 2016] Kool, M.; Van De Bree, J.; Bodde, H.; Elgersma, Y.; Van Woerden, G. The molecular, temporal and region-specific requirements of the beta isoform of calcium/calmodulin-dependent protein kinase type 2 (CAMK2B) in mouse locomotion (2016), Sci. Rep., 6, 26989.
[Yamashita 2018] Yamashita, M.; Sueyoshi, N.; Yamada, H.; Katayama, S.; Senga, Y.; Takenaka, Y.; Ishida, A.; Kameshita, I.; Shigeri, Y. Characterization of CoPK02, a Ca2+/calmodulin-dependent protein kinase in mushroom Coprinopsis cinerea (2018), Biosci. Biotechnol. Biochem., 82, 1335-1343 .
[Rong 2019] Rong, J.; Pool, B.; Zhu, M.; Munro, J.; Cornish, J.; McCarthy, G.M.; Dalbeth, N.; Poulsen, R. Basic calcium phosphate crystals induce osteoarthritis-associated changes in phenotype markers in primary human chondrocytes by a calcium/calmodulin kinase 2-dependent mechanism (2019), Calcif. Tissue Int., 104, 331-343 .
[Jameel 2017] Jameel, E.; Naz, H.; Khan, P.; Tarique, M.; Kumar, J.; Mumtazuddin, S.; Ahamad, S.; Islam, A.; Ahmad, F.; Hoda, N.; Hassan, M. Design, synthesis, and biological evaluation of pyrimidine derivatives as potential inhibitors of human calcium/calmodulin-dependent protein kinase IV (2017), Chem. Biol. Drug Des., 89, 741-754 .
[Yavuz 2020] Yavuz, M.; Ayd?n, B.; Carcak, N.; Akman, O.e.; Raci Yananli, H.; Onat, F. Atipamezole, a specific alpha2A antagonist, suppresses spike-and-wave discharges and alters Ca2+ /calmodulin-dependent protein kinase II in the thalamus of genetic absence epilepsy rats (2020), Epilepsia, 61, 2825-2835 .
[Wang 2018] Wang, W.; Zhang, H.; Wei, X.; Yang, L.; Yang, B.; Zhang, L.; Li, J.; Jiang, Y. Functional characterization of calcium-dependent protein kinase (CPK) 2 gene from oilseed rape (Brassica napus L.) in regulating reactive oxygen species signaling and cell death control (2018), Gene, 651, 49-56 .
[Wang 2019] Wang, W.X.; Lai, F.X.; Wan, P.J.; Fu, Q.; Zhu, T.H. Molecular characterization of Ca2+/calmodulin-dependent protein kinase II isoforms in three rice planthoppers - Nilaparvata lugens, Laodelphax striatellus, and Sogatella furcifera (2019), Int. J. Mol. Sci., 20, 3014 .
[Gocher 2017] Gocher, A.; Azabdaftari, G.; Euscher, L.; Dai, S.; Karacosta, L.; Franke, T.; Edelman, A. Akt activation by Ca2+/calmodulin-dependent protein kinase kinase 2 (CaMKK2) in ovarian cancer cells (2017), J. Biol. Chem., 292, 14188-14204 .